Schematic view of UPR response in mammals
NCLs and ER: A stressful relationship. Davide Marotta, et al. Biochim Biophys Acta. 2017 Jun;1863(6):1273-1281. PMC5479446, F1

Schematic view of UPR response in mammals. Both survival and pro-apoptotic pathways are depicted in the figure. Upon disruption of ER homeostasis, three ER stress sensor proteins (PERK, IRE1and ATF6) and their specific signalling cascades are activated leading to expression of target genes encoding ER chaperones, foldases, redox enzymes and proteins involved in ER associated degradation (ERAD) and/or autophagy. When these adaptive responses are not sufficient to resolve the ER stress, the maladaptive pathway of UPR is activated, leading to apoptosis.

Possible Homo sapiens genes, matched automatically to the figure's text: ATF6, EIF2A, TRAF2, XIAP, ATF4, XBP1
